MNXR205678: reaction in the MetaNetX namespace

Reaction: O-alkylglycerone phosphate(2-) (MNXM1563904) [side 1] = O-alkylglycerone phosphate(2-) (MNXM1563904) [side 2]
Mass and charge balanced. Transport between compartments.
Compounds:
- O-alkylglycerone phosphate(2-) (MNXM1563904; vmhM:akgp_hs), C3H4O6P*, charge -2, SMILES [*]OCC(=O)COP(=O)([O-])[O-]

The same reaction in each source database:
- VMH HMR_7596: O-alkylglycerone phosphate(2-) [cytosol] => O-alkylglycerone phosphate(2-) [peroxisome]
